Reaction: NADH + acetyl-CoA + FADH2 + C16:3 fatty acyl-coa, derived from C18:3 = (6Z,9Z,12Z)-octadecatrienoyl-CoA + FAD + CoA + NAD(+) + H2O
Not balanced or not checked.
Compounds:
- NADH (MNXM10; chebi:57945), C21H27N7O14P2, charge -2, SMILES NC(=O)C1=CN([C@@H]2O[C@H](COP(=O)([O-])OP(=O)([O-])OC[C@H]3O[C@@H](N4C=NC5=C4N=CN=C5N)[C@H](O)[C@@H]3O)[C@@H](O)[C@H]2O)C=CC1
- acetyl-CoA (MNXM1104266; chebi:57288), C23H34N7O17P3S, charge -4, SMILES CC(=O)SCCNC(=O)CCNC(=O)[C@H](O)C(C)(C)COP(=O)([O-])OP(=O)([O-])OC[C@H]1O[C@@H](N2C=NC3=C2N=CN=C3N)[C@H](O)[C@@H]1OP(=O)([O-])[O-]
- FADH2 (MNXM1105762; chebi:58307), C27H33N9O15P2, charge -2, SMILES CC1=CC2=C(C=C1C)N(C[C@H](O)[C@H](O)[C@H](O)COP(=O)([O-])OP(=O)([O-])OC[C@H]1O[C@@H](N3C=NC4=C3N=CN=C4N)[C@H](O)[C@@H]1O)C1=C(N2)C(=O)NC(=O)N1
- C16:3 fatty acyl-coa, derived from C18:3 (MNXM162666; biggM:c163_4Z_7Z_10Zcoa)
- (6Z,9Z,12Z)-octadecatrienoyl-CoA (MNXM1104071; chebi:57363), C39H60N7O17P3S, charge -4, SMILES CCCCC/C=C\C/C=C\C/C=C\CCCCC(=O)SCCNC(=O)CCNC(=O)[C@H](O)C(C)(C)COP(=O)([O-])OP(=O)([O-])OC[C@H]1O[C@@H](N2C=NC3=C2N=CN=C3N)[C@H](O)[C@@H]1OP(=O)([O-])[O-]
- FAD (MNXM1364149; chebi:57692), C27H33N9O15P2, charge 0, SMILES CC1=CC2=C(C=C1C)N(C[C@H](O)[C@H](O)[C@H](O)COP(=O)(O)OP(=O)(O)OC[C@H]1O[C@@H](N3C=NC4=C3N=CN=C4N)[C@H](O)[C@@H]1O)C1=NC(=O)NC(=O)C1=N2
- CoA (MNXM727276; chebi:57287), C21H32N7O16P3S, charge -4, SMILES CC(C)(COP(=O)([O-])OP(=O)([O-])OC[C@H]1O[C@@H](N2C=NC3=C2N=CN=C3N)[C@H](O)[C@@H]1OP(=O)([O-])[O-])[C@@H](O)C(=O)NCCC(=O)NCCS
- NAD(+) (MNXM8; chebi:57540), C21H26N7O14P2, charge -1, SMILES NC(=O)C1=CC=C[N+]([C@@H]2O[C@H](COP(=O)([O-])OP(=O)([O-])OC[C@H]3O[C@@H](N4C=NC5=C4N=CN=C5N)[C@H](O)[C@@H]3O)[C@@H](O)[C@H]2O)=C1
- H2O (WATER; mnx:WATER), H2O, charge 0, SMILES [H]O[H]

The same reaction in each source database:
- BiGG: Acetyl-CoA + Flavin adenine dinucleotide reduced + H+ + Nicotinamide adenine dinucleotide - reduced + C16:3 fatty acyl-coa, derived from C18:3 = Coenzyme A + Flavin adenine dinucleotide oxidized + H2O H2O + Nicotinamide adenine dinucleotide + Gamma-linolenoyl-CoA

Names: Beta oxidation of long chain fatty acid

Source identifiers: BiGG FAOXC183_6Z_9Z_12Zm
MetaNetX MNXR99327
